WNKs: atypical protein kinases with pleiotropic actions
The WNKs: atypical protein kinases with pleiotropic actions. James A. McCormick, et al. Physiol Rev. ;91(1):177-219. PMC3035565, Figure 11

The evidence used to generate this figure is discussed in [section III.B.]. The MAPK pathway is activated by growth factors and both environmental and intracellular stress, resulting in proliferative or stress responses through regulation of gene transcription. The ERK pathway is stimulated primarily by growth factors and tumor promoters, whereas the JNK and p38 MAPK pathways are activated by pro-inflammatory cytokines and environmental stress, including hyperosmotic stress. Members of the WNK kinase family influence MAP kinase signaling pathways as shown. EGF receptor activation stimulates WNK1 which in turn activates of ERK5. Stimulation of ERK5 by WNK1 requires MEK5 and MEKK2/3 activity, and WNK1 physically interacted MEKK2/3. WNK2 inhibits ERK1/2 activation by controlling the balance of upstream regulators of PAK1 activity, RhoA and RacI. WNK4 stimulates both ERK1/2 and p38 MAPKs in response to both hypertonic stress and stimulation with EGF. ? indicate where intermediates in the signaling pathways are unknown.

Automatic matches of the figure's words to Homo sapiens gene names (unchecked): WNK2, WNK4, RAC1, RHOA, PAK1, WNK1
